Relations of Homo sapiens IL1RN in Comparative Toxicogenomics Database, through Pathway Commons
This database curates links between chemicals and genes. Its gene-to-gene pairs are inferred by rule, often only because both genes are linked to the same chemical, so the cited papers may not show a direct effect.

IL1RN changes the state of AGT [PMID 18474811, 26111765]; AHR [PMID 18180859, 29724254, 31846791, 32376357]; ALDH3B1 [PMID 18474811, 20699116]; AR [PMID 12970580, 24555532, 31846791]; AREG [PMID 22820758, 23159501, 23548138, 31846791]; ATF6 [PMID 19675143, 20554909, 31846791]; BAK1 [PMID 28189646, 31846791]; BCL2L1 [PMID 28189646, 31846791]; BDKRB1 [PMID 17931716]; BID [PMID 12576300, 17265450, 31846791]; CASP1 [PMID 28814068, 30878009, 31313453, 31836503, 31846791, 33159583 and 2 more]; CASP3 [PMID 16946128, 20554909, 26472149, 26867688, 27187980, 30698894 and 10 more]; CASP9 [PMID 19675143, 26867688, 31846791, 32985769, 34718062]; CCL2 [PMID 10359894, 10919993, 17618502, 20026096, 20801209, 21652769 and 4 more]; CCL5 [PMID 10359894, 10919993, 31846791, 32487172]; CDKN2A [PMID 31551408, 31846791]; CRP [PMID 19675143, 31846791]; CSF2 [PMID 10051702, 10645887, 11694458, 17618502, 19460412, 20801209 and 6 more]; CSF3 [PMID 20026096, 31846791]; CXCL1 [PMID 23638009, 25219656, 27377055, 28555929, 31822346, 31846791]; CXCL8 [PMID 10051702, 10359894, 10919993, 15744755, 17450221, 17618502 and 32 more]; CYP1A1 [PMID 18180859, 29724254, 31846791, 32376357]; DNMT1 [PMID 31551408, 31846791]; DNMT3B [PMID 31551408, 31846791]; EP300 [PMID 17395887, 31846791].
IL1RN changes the state of EREG [PMID 29703138, 31846791]; ESR1 [PMID 15253042, 31846791]; EZH2 [PMID 31551408, 31846791]; FGF2 [PMID 28056339, 31026735, 31846791]; HSPA1A [PMID 19675143, 31846791]; IFNG [PMID 19159656, 28253935, 29202419, 31846791, 32620109]; IL10 [PMID 17618502, 23638009, 26588473, 31846791, 32620109]; IL13 [PMID 31846791, 32725971, 36549504]; IL17A [PMID 31086988, 31846791, 35670047]; IL18 [PMID 17630318, 28056339, 31846791]; IL1A [PMID 21818627, 23962744, 28341207, 29103985, 31846791, 32316988]; IL1B [PMID 15744755, 17618502, 18406506, 18700232, 20026096, 20801209 and 18 more]; IL24 [PMID 29703138, 31846791]; IL4 [PMID 19159656, 23618096, 31846791]; IL5 [PMID 26588473, 31846791, 32725971]; IL6 [PMID 11216681, 15744755, 17301066, 17450221, 17618502, 17630318 and 43 more]; IL7 [PMID 20026096, 31846791]; IL9 [PMID 10820229]; KDM2A [PMID 31551408, 31846791]; LYZ [PMID 31301536, 31846791]; MMP1 [PMID 19337515, 29731195, 31846791]; MMP2 [PMID 26179980, 29559844, 31846791]; MMP9 [PMID 29716632, 31846791, 35247514]; MUC5AC [PMID 29787794, 31846791]; NFKB1 [PMID 16890772, 31846791].
IL1RN changes the state of NOTCH1 [PMID 31846791, 33159583]; PARP1 [PMID 27187980, 31846791, 35303175]; PDGFB [PMID 28189646, 31846791]; PTGS2 [PMID 17395887, 31846791]; PTK2 [PMID 16946128, 17680010, 19573573, 22273695, 24139157, 26989813 and 2 more]; RELA [PMID 16890772, 21665565, 31846791]; TET1 [PMID 31551408, 31846791]; TFPI2 [PMID 28056339]; TGFA [PMID 22820758, 24555532, 31846791]; TGFB1 [PMID 11216681, 15744755, 31846791]; TIMP1 [PMID 29716632, 31743964, 31846791]; TNF [PMID 8886760, 10919993, 15613243, 15744755, 16705808, 17301066 and 27 more]; TP53 [PMID 18474811, 30658077]; TSLP [PMID 18049884, 31743964, 31846791]; VEGFA [PMID 17630318, 29703138, 31026735, 31846791].
IL1RN controls expression of CXCL8 [PMID 32316988]; ICAM1 [PMID 32316988]; IL1A [PMID 32316988]; IL1B [PMID 32316988]; IL6 [PMID 8520508, 20511231, 32316988]; SELE [PMID 32316988]; TNF [PMID 32316988].
IL1RN controls production of malonaldehyde [PMID 18474811].
IL1RN has its expression controlled by IL4 [PMID 8777273]; NFKBIA [PMID 10072544]; PPARA [PMID 19710929]; TGFB1 [PMID 30165855]; TNF.
IL1RN has its state changed by A1CF [PMID 23263486, 36850003]; ABCC1 [PMID 12018890, 23052202, 26598702]; ABCC4 [PMID 15454390, 36850003]; ADIPOQ [PMID 16934544, 19081562]; AKR1C3 [PMID 16934544, 19010312, 20036328]; ALDH16A1 [PMID 21983786, 36850003]; AQP9 [PMID 15336539, 16968895, 19100828, 23563754, 25953102, 26598702]; ATXN2 [PMID 23263486, 36850003]; B3GNT4 [PMID 23263486, 36850003]; BAZ1B [PMID 23263486, 36850003]; BMP15 [PMID 16934544, 22366471]; BMP2 [PMID 16934544, 23313114]; CGA [PMID 16934544, 19501113, 20378682, 22451503]; CGB3 [PMID 8263139, 16934544, 18191855, 19368227, 20130263, 22429990 and 2 more]; CGB5 [PMID 8263139, 16934544, 18191855, 19368227, 20130263, 22429990 and 2 more]; CGB8 [PMID 8263139, 16934544, 18191855, 19368227, 20130263, 22429990 and 2 more]; COMT [PMID 15288375, 16934544]; CSF3 [PMID 22940758, 26598702]; CYP19A1 [PMID 9435150, 16024248, 16030167, 16054388, 16569475, 16934544 and 4 more]; CYP1A1 [PMID 16934544, 31374317]; CYP2C19 [PMID 9714305, 16934544]; CYP2D6 [PMID 21402134, 23559866]; CYP2E1 [PMID 15051535, 23559866]; CYP3A4 [PMID 9491209, 21402134, 23559866, 24246759]; CYP3A5 [PMID 21402134, 23559866].
IL1RN has its state changed by ESR1 [PMID 16061840, 16934544]; ESRRA [PMID 16934544, 20351196]; FGF8 [PMID 16934544]; FGF9 [PMID 16934544, 22798350]; FSHB [PMID 8263139, 16934544, 17028438, 18535249, 19081562, 19501113 and 12 more]; GDF9 [PMID 16934544, 22366471]; GSTP1 [PMID 9491209, 24246759]; GSTT1 [PMID 23747713, 36850003]; HLF [PMID 23263486, 36850003]; HNF4G [PMID 23263486, 36850003]; HSD17B1 [PMID 16054388, 16934544, 18855374]; HSD17B12 [PMID 16166196, 16934544, 17280614, 17641292]; HSD17B2 [PMID 16054388, 16934544]; HSD17B4 [PMID 16054388, 16934544]; HSD17B7 [PMID 16054388, 16934544]; IGF1 [PMID 16934544, 17656051, 19081562, 21239528, 21315524, 22798350 and 2 more]; IGF1R [PMID 23263486, 36850003]; IGF2 [PMID 16934544, 24055520]; INHBB [PMID 23263486, 36850003]; LHB [PMID 8263139, 16934544, 19394185, 23433069]; MAF [PMID 23263486, 36850003]; MPO [PMID 1666626, 23559866]; NAMPT [PMID 16934544, 23315983]; NFAT5 [PMID 23263486, 36850003]; PON1 [PMID 23747713, 36850003].
IL1RN has its state changed by PRKAG2 [PMID 23263486, 36850003]; PRL [PMID 2943108, 12650681, 16934544]; SFMBT1 [PMID 23263486, 36850003]; SLC22A12 [PMID 14694169, 20639259, 21272127, 21449597, 33007874, 36850003]; SLC22A6 [PMID 12169827, 12388633, 12472777, 36850003]; SLC22A9 [PMID 12169827, 12388633]; SLC2A1 [PMID 17064664, 26598702]; SLC2A9 [PMID 18327256, 18327257, 22132990, 36850003]; STC1 [PMID 23263486, 36850003]; SULT1E1 [PMID 16934544]; TGFB1 [PMID 16934544, 18635743]; TGFBR2 [PMID 36850003]; TMEM171 [PMID 23263486, 36850003]; TNF [PMID 16030167, 16934544, 23937860]; TRIM46 [PMID 23263486, 36850003]; UBE2Q2 [PMID 23263486, 36850003]; UOX [PMID 16313266, 36850003]; VEGFA [PMID 23263486, 36850003]; XDH [PMID 9091892, 19158351, 22036979, 36850003].
IL1RN is affected by 17beta-estradiol [PMID 12469912, 16934544, 19619570, 30165855, 36828454]; 2,2',4,4',5,5'-hexachlorobiphenyl [PMID 23146750]; 2,2',5,5'-tetrachlorobiphenyl [PMID 21703328]; 2,3,7,8-tetrachlorodibenzodioxine [PMID 19619570, 19770486, 20106945, 22262711, 28351761, 32553695]; 3,3',4,4',5-pentachlorobiphenyl [PMID 22262711, 28351761, 30768972]; 3,3',5,5'-tetrabromobisphenol A [PMID 25461914]; 3,4-dichloroaniline [PMID 24172598]; 6alpha-methylprednisolone [PMID 19192274]; 7,9-dihydro-1H-purine-2,6,8(3H)-trione [PMID 36850003]; 7-ketocholesterol [PMID 24895526]; Aflatoxin B2 alpha [PMID 30157460]; Arsenic [PMID 16835338]; Arsenic Trioxide [PMID 19128835, 26598702]; Diallyl sulfide [PMID 36758788]; Mofezolac (TN) [PMID 9491209]; N(alpha)-methyl-L-tryptophan [PMID 31054353]; Phosphorus [PMID 17715259]; Resveratrol [PMID 24707119, 24895526]; Selenium [PMID 21481475]; Silver [PMID 26014281]; Zinc deficiency [PMID 18842795]; acetylsalicylic acid [PMID 12045164]; aflatoxin B1 [PMID 22100608, 30157460]; all-trans-retinoic acid [PMID 23830798]; all-trans-retinyl palmitate [PMID 17377406].
IL1RN is affected by alpha-naphthoflavone [PMID 22262711]; aluminium hydroxide [PMID 18390722]; antimonite [PMID 32076005]; arsenite(3-) [PMID 32076005]; azathioprine [PMID 19192274]; beclomethasone [PMID 11015126]; benzene [PMID 21147609]; benzo[a]pyrene [PMID 19770486, 20064835, 22228805, 27901495, 28351761]; beta-naphthoflavone [PMID 32151702, 32858204]; birabresib [PMID 35486664]; bis(2-chloroethyl) sulfide [PMID 18955075, 25102026]; bisphenol A [PMID 27685785, 34947998]; cadmium atom [PMID 21481475]; calcitriol [PMID 16002434]; cannabinoid [PMID 31250491]; celastrol [PMID 17010675]; cholesterol [PMID 26296894]; cobalt dichloride [PMID 23052192]; copper(II) sulfate [PMID 19549813]; crocidolite asbestos [PMID 23937860, 24160326, 25351596]; cyclosporin A [PMID 25562108]; dexamethasone [PMID 27568862]; diallyl disulfide [PMID 36758788]; diclofenac [PMID 9491209, 26934552]; dicrotophos [PMID 28302478].
IL1RN is affected by dioxygen [PMID 24236059]; diuron [PMID 24172598]; erlotinib hydrochloride [PMID 27738319]; gedunin [PMID 17010675]; hydroquinone [PMID 23559866]; ibuprofen [PMID 12169827]; indometacin [PMID 12169827]; iron(2+) sulfate (anhydrous) [PMID 19428942]; isovitexin 8-C-beta-glucoside [PMID 29567563]; ivermectin [PMID 32959892]; leflunomide [PMID 28988120]; lipopolysaccharide [PMID 8777273, 9491209, 10072544, 16002565, 16880258, 17321000 and 16 more]; mercury dichloride [PMID 20049214]; methacholine chloride [PMID 15801332]; methotrexate [PMID 19192274, 21678067]; methylarsonous acid [PMID 20886546]; methyltestosterone [PMID 27344345]; nickel atom [PMID 23195993]; nickel sulfate [PMID 16166746, 16780908]; p-chloromercuribenzoic acid [PMID 27188386]; paracetamol [PMID 31059760, 33387578]; paraquat [PMID 34097952]; paricalcitol [PMID 17715259]; phloretin [PMID 24707119]; phorbol 13-acetate 12-myristate [PMID 10072544].
IL1RN is affected by pirinixic acid [PMID 19710929]; piroxicam [PMID 19192274]; prednisolone [PMID 19192274]; prostaglandin E2 [PMID 8520508]; rofecoxib [PMID 17070997]; silibinin [PMID 24707119]; silicon dioxide [PMID 19073995, 19428942, 22431001, 23221170, 26345256, 29203145 and 2 more]; sodium arsenite [PMID 21457566, 29301061]; sodium aurothiomalate [PMID 19192274]; titanium dioxide [PMID 19695317]; urethane [PMID 28818685]; zearalenone [PMID 36828454]; zinc dichloride [PMID 19428942].